Regulon: UxuR regulon
Organism: Bacteroides ovatus ATCC 8483
Source: RegPrecise 3
Regulator type: Transcription factor
Regulation mode: repressor
Size: 3 genes in 1 operons
Method: comparative genomics reconstruction; positions are relative to the first gene's start codon
Biological process: Glucuronate utilization
Effector: Glucuronate
Regulator family: LacI
Regulator locus tag: BACOVA_00860
Regulog: UxuR - Bacteroidaceae

Regulated operons:
Operon uxuR-uxuB-uxuA
  Site: TGTGTGTGCGCACACACT at -79 (score 5.6)
  uxuR (BACOVA_00860): Predicted transcriptional regulator for glucuronate catabolism, LacI family
  uxuB (BACOVA_00859): D-mannonate oxidoreductase (EC 1.1.1.57)
  uxuA (BACOVA_00858): Mannonate dehydratase (EC 4.2.1.8)
